Nox4 (MGI:MGI:1354184)
GO-CAM causal activity model. Organism: Mus musculus.

Annotated activities:
- Nox4 acts causally upstream of or within cardiac muscle cell differentiation [mutant phenotype: PMID 16775014]
- Nox4 acts causally upstream of or within bone resorption [mutant phenotype: PMID 11098048]
- Nox4 has superoxide-generating NAD(P)H oxidase activity [mutant phenotype: PMID 11098048]
Other statements:
- B5AN18 (located in nucleus) [direct assay: PMID 23393389]